Lactoferrin and Its Potential Impact for the Relief of Pain: A Preclinical Approach
Lactoferrin and Its Potential Impact for the Relief of Pain: A Preclinical Approach. Beatriz Godínez-Chaparro, et al. Pharmaceuticals (Basel). 2021 Sep;14(9):868. PMC8468947, F3

Anti-nociceptive potentiation of bovine lactoferrin (bLf) and opioids. Ligands of opioid receptors activate the phosphoinositide 3-kinase (PI3K)–AKT signaling pathway, favoring the production of nitric oxide (NO). The generation of NO culminates in the activation of the NO–cyclic guanine monophosphate (cGMP) signaling pathway that, together with opioid receptor-mediated protein G-activation, opens the ATP-sensitive K+ channels. It is probable that bLf potentiates the effects of opioids because it can act on opioid receptors and/or induce the activation of the PI3K–AKT signaling pathway. This figure was created with Biorender.com.

Candidate Homo sapiens genes, from OCR of the figure and alias matching: RPSA, LRP1, PTPRA, MVP, PIK3CA, PIK3CB, PIK3CD, PIK3CG, PIK3R3, PIK3R4, PIK3R5, PIK3R6, PIK3R1, PIK3R2, AKT1, AKT2, AKT3, MTG1, ATP8A2, NOS1, PRKG1
